# Monofunctional C1-tetrahydrofolate synthase, mitochondrial (gene MTHFD1L, UniProt Q6UB35, HMDBP07378, locus 6q25.1); also called Formyltetrahydrofolate synthetase

Organism: Homo sapiens
Type: enzyme
EC: 6.3.4.3
Location: Mitochondrion
General function: Involved in formate-tetrahydrofolate ligase activity
Specific function: May provide the missing metabolic reaction required to link the mitochondria and the cytoplasm in the mammalian model of one-carbon folate metabolism in embryonic an transformed cells complementing thus the enzymatic activities of MTHFD2 (By similarity).
Domains: THF_DHG_CYH (PF00763), THF_DHG_CYH_C (PF02882), FTHFS (PF01268)

## Reactions
reaction R00943 (experimental data)

## Pathways
Folate malabsorption, hereditary (SMP00724); Methotrexate Action Pathway (SMP00432); Methylenetetrahydrofolate Reductase Deficiency (MTHFRD) (SMP00543); One carbon pool by folate (map00670); One carbon pool by folate (map00670); tetrahydrofolate interconversion

## Associated metabolites
Tetrahydrofolic acid; 10-Formyltetrahydrofolate; 5,10-Methenyltetrahydrofolic acid; 5,10-Methylene-THF; Formic acid; NADP; NADPH; Adenosine triphosphate; ADP; Phosphate; Water

## Gene Ontology
Biological process: tetrahydrofolate metabolic process; formate metabolic process; tetrahydrofolate interconversion; folic acid-containing compound biosynthetic process; one-carbon metabolic process; oxidation-reduction process
Cellular component: mitochondrion
Function: formate-tetrahydrofolate ligase activity; binding; ligase activity; atp binding; ligase activity, forming carbon-nitrogen bonds; adenyl ribonucleotide binding; adenyl nucleotide binding; purine nucleoside binding; nucleoside binding; catalytic activity
Molecular function: formate-tetrahydrofolate ligase activity; protein homodimerization activity; ATP binding
Process: metabolic process; folic acid and derivative biosynthetic process; folic acid and derivative metabolic process; cellular aromatic compound metabolic process; cellular metabolic process

## References
PMID 14574404, PMID 14702039, PMID 15489334, PMID 19608861, PMID 17974005, PMID 16959974, PMID 12937168, PMID 15013446, PMID 16171773